Organism: Homo sapiens

Regulation collected from pathway and interaction resources:
- MYC (Myc proto-oncogene protein) activates [this gene product] [SPIKE; PMID 17093053]
- AR (Androgen receptor) regulates transcription of [this gene product] [HTRIdb; PMID 20610535]
- FOXP3 (Forkhead box protein P3) regulates transcription of [this gene product] [HTRIdb; PMID 20554955]
- Binding partners, no direction known: KASH5 [HuRI, IntAct; PMID 25416956, 32296183]

Intercellular roles and location: ecm, extracellular, intracellular, secreted, transmembrane

Target: GALNT2
Identifier: Q10471
Protein name: Polypeptide N-acetylgalactosaminyltransferase 2